Curated chemical-gene interactions, Comparative Toxicogenomics Database
Organism: Homo sapiens

Interactions in context:
- the compound binds to and results in decreased activity of AR protein (PMID 20226658)

Compound: 4-hydroxyphenylacetone (MeSH C102899)
